A mathematical model (Homo sapiens)


Species
- 3-O-Methyldopamine: symbol C_3_O_Methyldopamine; PubChem 1669
- AADC: KEGG hsa:1644; GeneID 1644; OMIM:107930; Ensembl ENSG00000132437; UniProt P20711 DDC; UniProt Q53Y41; hgnc HGNC:2719. Description for “DDC, AADC”: dopa decarboxylase (aromatic L-amino acid decarboxylase) (EC:4.1.1.28)
- ADP+Pi: symbol ADP_P; KEGG C00008; CHEBI:16761. Adenosine 5'-diphosphate All given names: ADP Adenosine 5'-diphosphate CAS number: 58-64-0 Formula: C10H15N5O10P2 Mass: 427.0294
- ALDH: EC 1.2.1.3; KEGG hsa:217; GeneID 217; OMIM:100650; Ensembl ENSG00000111275; UniProt P05091 ALDH2; hgnc HGNC:404. Description for “ALDH2, ALDH-E2, ALDHI, ALDM”: aldehyde dehydrogenase 2 family (mitochondrial) (EC:1.2.1.3)
- AR: EC 1.1.1.21; KEGG hsa:57016; GeneID 57016; OMIM:604707; Ensembl ENSG00000198074; UniProt O60218 AKR1B10; hgnc HGNC:382. Description for “AKR1B10, AKR1B11, AKR1B12, ALDRLn, ARL-1, ARL1, HIS, HSI”: aldo-keto reductase family 1, member B10 (aldose reductase) (EC:1.1.1.2)
- ATP: KEGG C00002; CHEBI:15422. Adenosine 5'-triphosphate All given names: ATP Adenosine 5'-triphosphate CAS number: 56-65-5 Formula: C10H16N5O13P3 Mass: 506.9957
- Acetaldehyd: KEGG C00084; CHEBI:15343. Ethanal All given names: Acetaldehyde Ethanal CAS number: 75-07-0 Formula: C2H4O Mass: 44.0262
- BiogenesisMitochondria. This species represents the biogenesis of mitochondria.
- COMT: EC 2.1.1.6; KEGG hsa:1312; GeneID 1312; OMIM:116790; Ensembl ENSG00000093010; UniProt P21964 COMT; hgnc HGNC:2228. Description for “COMT”: catechol-O-methyltransferase (EC:2.1.1.6)
- Complex_Parkin_HtrA2: GeneID 5071; GeneID 27429
- Complex_Parkin_PINK1: GeneID 5071; GeneID 65018
- Complex_ParkinP_cytC: GeneID 5071; GeneID 54205
- Complex_Parkin_TRAP1: GeneID 5071; GeneID 10131
- Complex_TRAP1P_cytC: GeneID 10131; GeneID 54205
- ComplexMPP+: symbol ComplexMPP
- Complex_3OM_MAO: PubChem 1669; GeneID 4128
- Complex_DJ1_SNCAAggregates
- Complex_DOPAC_COMT: CHEBI:41941; EC 2.1.1.6
- Complex_DOPAL_AR: CHEBI:27978; EC 1.1.1.21
- Complex_DopaminesysnthesisROS
- Complex_HVAldehyd_ALDH
- Complex_Proteasome
- Complex_bh2_bh4: CHEBI:20680; CHEBI:59560
- Complex_cda_COMT: CHEBI:18243; EC 2.1.1.6
- Complex_cda_MAO: CHEBI:18243; GeneID 4128
- Complex_cda_vda: CHEBI:18243
- Complex_damagedProteinHtrA2
- Complex_damagedProtein_TRAP1P
- Complex_eMPP_DAT: CHEBI:641; GeneID 6531
- Complex_eda_DAT: CHEBI:18243; GeneID 6531
- Complex_eda_auto: CHEBI:18243; GeneID 1813
- Complex_etyr_tyr: CHEBI:17895
- Complex_ldopa_cda: CHEBI:15765; CHEBI:18243
- Complex_tyr_ldopa: CHEBI:17895; CHEBI:15765
- DAT: KEGG hsa:6531; GeneID 6531; OMIM:126455; Ensembl ENSG00000142319; UniProt Q01959 SLC6A3; hgnc HGNC:11049. Description for “SLC6A3, DAT, DAT1, PKDYS”: solute carrier family 6 (neurotransmitter transporter, dopamine), member 3
- DJ1: KEGG hsa:11315; GeneID 11315; OMIM:602533; Ensembl ENSG00000116288; UniProt Q99497 PARK7; hgnc HGNC:16369. Description for “PARK7, DJ-1, DJ1”: parkinson protein 7
- DOPAC: KEGG C01161; CHEBI:41941. Homoprotocatechuate All given names: 3,4-Dihydroxyphenylacetate 3,4-Dihydroxyphenylacetic acid Homoprotocatechuate CAS number: 102-32-9 Formula: C8H8O4 Mass: 168.0423
- DOPAL: KEGG C04043; CHEBI:27978. Protocatechuatealdehyde All given names: 3,4-Dihydroxyphenylacetaldehyde Protocatechuatealdehyde Formula: C8H8O3 Mass: 152.0473
- DOPET: PubChem 82755
- DRR: EC 1.5.1.34; KEGG hsa:5860; GeneID 5860; OMIM:612676; Ensembl ENSG00000151552; UniProt P09417 QDPR; hgnc HGNC:9752. Description for “QDPR, DHPR, PKU2, SDR33C1”: quinoid dihydropteridine reductase (EC:1.5.1.34)
- DUB: KEGG hsa:7345; GeneID 7345; OMIM:191342; Ensembl ENSG00000154277; UniProt P09936 UCHL1; hgnc HGNC:12513. Description for “UCHL1, PARK5, PGP_9.5, PGP9.5, PGP95, Uch-L1”: ubiquitin carboxyl-terminal esterase L1 (ubiquitin thiolesterase) (EC:3.4.19.12)
- E1: KEGG hsa:55236; GeneID 55236; OMIM:611361; Ensembl ENSG00000033178; UniProt A0AVT1 UBA6; hgnc HGNC:25581. Description for “UBA6, E1-L2, MOP-4, UBE1L2”: ubiquitin-like modifier activating enzyme 6
- E1_Ubl
- E2: KEGG hsa:7319; GeneID 7319; OMIM:312180; Ensembl ENSG00000077721; UniProt P49459 UBE2A; hgnc HGNC:12472. Description for “UBE2A, HHR6A, MRXS30, MRXSN, RAD6A, UBC2”: ubiquitin-conjugating enzyme E2A (EC:6.3.2.19)
- E2_E3_Substrate_Ubl
- E2_Ubl
- E3Parkin: KEGG hsa:5071; GeneID 5071; OMIM:602544; Ensembl ENSG00000185345; UniProt O60260 PRKN; UniProt Q5VVX4 PRKN; hgnc HGNC:8607. Description for “PARK2, AR-JP, LPRS2, PDJ, PRKN”: parkinson protein 2, E3 ubiquitin protein ligase (parkin)
- E3_Substrate_Ubl_Ubl_Ubl
- Fe2+: symbol Fe2; KEGG C14818; CHEBI:29033. Iron(2+) All given names: Fe2+ Fe(II) Ferrous ion Iron(2+) Formula: Fe Mass: 55.9349
- Fe3+: symbol Fe3; KEGG C14819; CHEBI:29034. Iron(3+) All given names: Fe3+ Fe(III) Ferric ion Iron(3+) Formula: Fe Mass: 55.9349
- Ferricyt_c: KEGG C00125; CHEBI:15991. Cytochrome c3+ All given names: Ferricytochrome c Cytochrome c3+ Formula: C42H44FeN8O8S2R4
- Ferrocyt_c: KEGG C00126; CHEBI:16928. Reduced cytochrome c All given names: Ferrocytochrome c Cytochrome c2+ Reduced cytochrome c Formula: C42H44FeN8O8S2R4
- Fumarate: KEGG C00122; CHEBI:18012. trans-Butenedioic acid All given names: Fumarate Fumaric acid trans-Butenedioic acid CAS number: 110-17-8 Formula: C4H4O4 Mass: 116.011
- H2O: CHEBI:33813; KEGG C00001; CHEBI:15377. Water All given names: H2O Water CAS number: 7732-18-5 Formula: H2O Mass: 18.0106
- HVA: KEGG C05582; CHEBI:545959. 3-Methoxy-4-hydroxyphenylacetate All given names: Homovanillate Homovanillic acid 3-Methoxy-4-hydroxyphenylacetate CAS number: 306-08-1 Formula: C9H10O4 Mass: 182.0579
- HVAldehyde: KEGG C05582; CHEBI:545959. 3-Methoxy-4-hydroxyphenylacetate All given names: Homovanillate Homovanillic acid 3-Methoxy-4-hydroxyphenylacetate CAS number: 306-08-1 Formula: C9H10O4 Mass: 182.0579
- HtrA2: KEGG hsa:27429; GeneID 27429; OMIM:606441; Ensembl ENSG00000115317; UniProt O43464 HTRA2; hgnc HGNC:14348. Description for “HTRA2, OMI, PARK13, PRSS25”: HtrA serine peptidase 2 (EC:3.4.21.108)
- HtrA2P: KEGG hsa:27429; GeneID 27429; OMIM:606441; Ensembl ENSG00000115317; UniProt O43464 HTRA2; hgnc HGNC:14348. Description for “HTRA2, OMI, PARK13, PRSS25”: HtrA serine peptidase 2 (EC:3.4.21.108)
- LBAggregates
- MAO: KEGG hsa:4128; GeneID 4128; OMIM:309850; UniProt P21397 MAOA; UniProt Q49A63; UniProt Q53YE7; hgnc HGNC:6833. Description for “MAOA, MAO-A”: monoamine oxidase A (EC:1.4.3.4)
- MAT
- MPTP: KEGG C04599; CHEBI:17963. MPTP All given names: 1-Methyl-4-phenyl-1,2,3,6-tetrahydropyridine MPTP CAS number: 28289-54-5 Formula: C12H15N Mass: 173.1204
- Mfn2: KEGG hsa:9927; GeneID 9927; OMIM:608507; Ensembl ENSG00000116688; UniProt O95140 MFN2; hgnc HGNC:16877. Description for “MFN2, CMT2A, CMT2A2, CPRP1, HSG, MARF”: mitofusin 2
- NAD+: symbol NAD; CHEBI:13390; KEGG C00003; CHEBI:15846. Nadide All given names: NAD+ NAD Nicotinamide adenine dinucleotide DPN Diphosphopyridine nucleotide Nadide CAS number: 53-84-9 Formula: C21H28N7O14P2 Mass: 664.1169
- NADH: CHEBI:57945; KEGG C00004; CHEBI:16908. Reduced nicotinamide adenine dinucleotide All given names: NADH DPNH Reduced nicotinamide adenine dinucleotide CAS number: 58-68-4 Formula: C21H29N7O14P2 Mass: 665.1248
- O2: CHEBI:25806; KEGG C00007; CHEBI:15379. O2 All given names: Oxygen O2 CAS number: 7782-44-7 Formula: O2 Mass: 31.9898
- PINK1: KEGG hsa:65018; GeneID 65018; OMIM:608309; Ensembl ENSG00000158828; UniProt Q9BXM7 PINK1; hgnc HGNC:14581. Description for “PINK1, BRPK, PARK6”: PTEN induced putative kinase 1 (EC:2.7.11.1)
- ParkinP: KEGG hsa:5071; GeneID 5071; OMIM:602544; Ensembl ENSG00000185345; UniProt O60260 PRKN; UniProt Q5VVX4 PRKN; hgnc HGNC:8607. Description for “PARK2, AR-JP, LPRS2, PDJ, PRKN”: parkinson protein 2, E3 ubiquitin protein ligase (parkin)
- PoolOfDefectMitochondria
- PoolOfViableMitochondria
- Proteasome
- Protein
- Protongradient
- R_Salsolinol: KEGG C09642. Salsolinol All given names: (-)-Salsolinol 6,7-Isoquinolinediol, 1,2,3,4-tetrahydro-1-methyl-, (S)- Salsolinol CAS number: 27740-96-1 Formula: C10H13NO2 Mass: 179.0946
- ROS: KEGG C00704; CHEBI:18421. O2- All given names: O2.- Superoxide anion O2- Formula: O2 Mass: 31.9898
- ROS_DJ1
- SNCA: KEGG hsa:6622; GeneID 6622; OMIM:163890; Ensembl ENSG00000145335; UniProt P37840 SNCA; UniProt H6UYS5; hgnc HGNC:11138. Description for “SNCA, NACP, PARK1, PARK4, PD1”: synuclein, alpha (non A4 component of amyloid precursor)
- SNCAAggregate
- Substrate_Ubl_Ubl_Ubl
- Succinate: KEGG C00042; CHEBI:15741. Ethylenesuccinic acid All given names: Succinate Succinic acid Butanedionic acid Ethylenesuccinic acid CAS number: 110-15-6 Formula: C4H6O4 Mass: 118.0266
- TH: KEGG hsa:7054; GeneID 7054; OMIM:191290; Ensembl ENSG00000180176; UniProt P07101 TH; UniProt P78428; hgnc HGNC:11782. Description for “TH, DYT14, DYT5b, TYH”: tyrosine hydroxylase (EC:1.14.16.2)
- THP: KEGG C06350; CHEBI:28770. Norlaudanosoline All given names: Tetrahydropapaveroline (R,S)-Norlaudanosoline Norlaudanosoline CAS number: 4747-99-3 Formula: C16H17NO4 Mass: 287.1158
- TRAP1: KEGG hsa:10131; GeneID 10131; OMIM:606219; Ensembl ENSG00000126602; UniProt Q12931 TRAP1; UniProt B4DR68 TRAP1; UniProt F5H897 TRAP1; UniProt Q53FS6. Description for “TRAP1, HSP_75, HSP75, HSP90L, TRAP-1”: TNF receptor-associated protein 1
- TRAP1P: KEGG hsa:10131; GeneID 10131; OMIM:606219; Ensembl ENSG00000126602; UniProt Q12931 TRAP1; UniProt B4DR68 TRAP1; UniProt F5H897 TRAP1; UniProt Q53FS6. Description for “TRAP1, HSP_75, HSP75, HSP90L, TRAP-1”: TNF receptor-associated protein 1
- Ubiquinol: KEGG C00390; CHEBI:17976. CoQH2 All given names: Ubiquinol QH2 CoQH2 CAS number: 56275-39-9 Formula: C14H20O4(C5H8)n
- Ubiquinone: KEGG C00399; CHEBI:16389. Q All given names: Ubiquinone Coenzyme Q CoQ Q CAS number: 1339-63-5 Formula: C14H18O4(C5H8)n
- Ubl: KEGG hsa:7314; GeneID 7314; OMIM:191339; UniProt P0CG47 UBB; UniProt Q5U5U6; hgnc HGNC:12463. Description for “UBB, RPS27A, UBA52, UBC”: ubiquitin B
- VDAC1: KEGG hsa:7416; GeneID 7416; OMIM:604492; Ensembl ENSG00000213585; UniProt P21796 VDAC1; UniProt B3KTS5; hgnc HGNC:12669. Description for “VDAC1, PORIN, VDAC-1”: voltage-dependent anion channel 1
- apoptoseFactors
- auto: KEGG hsa:1813; GeneID 1813; OMIM:126450; Ensembl ENSG00000149295; UniProt P14416 DRD2; hgnc HGNC:3023. Description for “DRD2, D2DR, D2R”: dopamine receptor D2
- bh2: CHEBI:20680
- bh4: CHEBI:59560
- cMPP+: symbol cMPP; KEGG C11310; CHEBI:641. Cyperquat All given names: 1-Methyl-4-phenylpyridinium N-Methyl-4-phenylpyridine Cyperquat CAS number: 48134-75-4 Formula: C12H12N Mass: 170.097
- cda: KEGG C03758; CHEBI:18243. 2-(3,4-Dihydroxyphenyl)ethylamine All given names: Dopamine 4-(2-Aminoethyl)-1,2-benzenediol 4-(2-Aminoethyl)benzene-1,2-diol 3,4-Dihydroxyphenethylamine 2-(3,4-Dihydroxyphenyl)ethylamine CAS number: 51-61-6 Formula: C8H11NO2 Mass: 153.079
- cytC_Cyto: KEGG hsa:54205; GeneID 54205; OMIM:123970; UniProt P99999 CYCS; UniProt G4XXL9; hgnc HGNC:19986. Description for “CYCS, CYC, HCS, THC4”: cytochrome c, somatic
- cytC_IMS: KEGG hsa:54205; GeneID 54205; OMIM:123970; UniProt P99999 CYCS; UniProt G4XXL9; hgnc HGNC:19986. Description for “CYCS, CYC, HCS, THC4”: cytochrome c, somatic
- damagedProtein
- degraded: KEGG C19203. Carrageenan, degraded All given names: Poligeenan Carrageenan, degraded CAS number: 53973-98-1 Formula: (C12H16O15S2R2)n
- eMPP+: symbol eMPP; KEGG C11310; CHEBI:641. Cyperquat All given names: 1-Methyl-4-phenylpyridinium N-Methyl-4-phenylpyridine Cyperquat CAS number: 48134-75-4 Formula: C12H12N Mass: 170.097
- eda: KEGG C03758; CHEBI:18243. 2-(3,4-Dihydroxyphenyl)ethylamine All given names: Dopamine 4-(2-Aminoethyl)-1,2-benzenediol 4-(2-Aminoethyl)benzene-1,2-diol 3,4-Dihydroxyphenethylamine 2-(3,4-Dihydroxyphenyl)ethylamine CAS number: 51-61-6 Formula: C8H11NO2 Mass: 153.079
- eda_inhibit
- etyr: KEGG C00082; CHEBI:17895. Tyrosine All given names: L-Tyrosine (S)-3-(p-Hydroxyphenyl)alanine (S)-2-Amino-3-(p-hydroxyphenyl)propionic acid Tyrosine CAS number: 60-18-4 Formula: C9H11NO3 Mass: 181.0739
- ldopa: KEGG C00355; CHEBI:15765. Dihydroxy-L-phenylalanine All given names: 3,4-Dihydroxy-L-phenylalanine L-Dopa 3-Hydroxy-L-tyrosine L-beta-(3,4-Dihydroxyphenyl)alanine Levodopa Dihydroxy-L-phenylalanine CAS number: 59-92-7 Formula: C9H11NO4 Mass: 197.0688
- mtDNA
- mtDNADefect
- p38: KEGG hsa:1432; GeneID 1432; OMIM:600289; Ensembl ENSG00000112062; UniProt Q16539 MAPK14; UniProt L7RSM2; hgnc HGNC:6876. Description for “MAPK14, CSBP, CSBP1, CSBP2, CSPB1, EXIP, Mxi2, PRKM14, PRKM15, RK, SAPK2A, p38, p38ALPHA”: mitogen-activated protein kinase 14 (EC:2.7.11.24)
- tyr: KEGG C00082; CHEBI:17895. Tyrosine All given names: L-Tyrosine (S)-3-(p-Hydroxyphenyl)alanine (S)-2-Amino-3-(p-hydroxyphenyl)propionic acid Tyrosine CAS number: 60-18-4 Formula: C9H11NO3 Mass: 181.0739
- vTyr: KEGG C00082; CHEBI:17895. Tyrosine All given names: L-Tyrosine (S)-3-(p-Hydroxyphenyl)alanine (S)-2-Amino-3-(p-hydroxyphenyl)propionic acid Tyrosine CAS number: 60-18-4 Formula: C9H11NO3 Mass: 181.0739
- vda: KEGG C03758; CHEBI:18243. 2-(3,4-Dihydroxyphenyl)ethylamine All given names: Dopamine 4-(2-Aminoethyl)-1,2-benzenediol 4-(2-Aminoethyl)benzene-1,2-diol 3,4-Dihydroxyphenethylamine 2-(3,4-Dihydroxyphenyl)ethylamine CAS number: 51-61-6 Formula: C8H11NO2 Mass: 153.079

Reactions
1. R_ldopa_cda_2: Complex_ldopa_cda => AADC + cda
2. R_tyr_ldopa_2: Complex_tyr_ldopa => TH + ldopa + bh2
3. HVAOUT: HVA => (nothing)
4. R_eda_DAT_1: eda + DAT + ATP => Complex_eda_DAT
5. R_bh2_bh4_1: Complex_bh2_bh4 => bh4 + DRR + NAD+
6. R_tyr_ldopa_1: TH + tyr + bh4 => Complex_tyr_ldopa
7. R_da_transport: vda => eda
8. R_cda_vda_1: MAT + cda + ATP => Complex_cda_vda
9. R_etyr_tyr_2: Complex_etyr_tyr => vTyr + tyr
10. R_etyr_tyr_1: vTyr + etyr => Complex_etyr_tyr
11. R_bh2_bh4_2: bh2 + DRR + NADH => Complex_bh2_bh4
12. R_cda_vda_2: Complex_cda_vda => MAT + vda
13. R_eda_DAT_2: Complex_eda_DAT + ATP => DAT + cda
14. R_eda_auto_2: Complex_eda_auto => auto + eda_inhibit
15. eDAOUT: eda => (nothing)
16. R_ldopa_cda_1: ldopa + AADC => Complex_ldopa_cda
17. R_eda_auto_1: auto + eda => Complex_eda_auto
18. etyr_IN: (nothing) => etyr
19. THPSynthesis: DOPAL + cda => THP
20. DOPALSynthesis1: cda + MAO + O2 => Complex_cda_MAO
21. DOPALSynthesis2: Complex_cda_MAO => DOPAL + MAO + ROS
22. OMSynthesis2: Complex_cda_COMT => COMT + 3-O-Methyldopamine
23. OMSynthesis1: COMT + cda => Complex_cda_COMT
24. DOPETSynthesis1: AR + DOPAL => Complex_DOPAL_AR
25. DOPETSynthesis2: Complex_DOPAL_AR => AR + DOPET
26. DOPACSynthesis1: ALDH + DOPAL + H2O + NAD+ => Complex_cda_COMT
27. DOPACSynthesis2: Complex_cda_COMT => ALDH + DOPAC + NADH
28. HVASynthesis1: HVAldehyde + H2O + NAD+ + ALDH => Complex_HVAldehyd_ALDH
29. HVASynthesis2: Complex_HVAldehyd_ALDH => HVA + NADH + ALDH
30. HVASynthesis3: COMT + DOPAC => Complex_DOPAC_COMT
31. HVASynthesis4: Complex_DOPAC_COMT => HVA + COMT
32. HVAldehydSynthesis1: MAO + 3-O-Methyldopamine + O2 => Complex_3OM_MAO
33. HVAldehydSynthesis2: Complex_3OM_MAO => HVAldehyde + MAO + ROS
34. DopaminesyntheseROSin: Fe2+ + tyr + O2 => Complex_DopaminesysnthesisROS
35. DopaminesyntheseROSout: Complex_DopaminesysnthesisROS => Fe3+ + tyr + ROS
36. Fe3OUT: Fe3+ => (nothing)
37. Fe2IN: (nothing) => Fe2+
38. SalsolinolSynthesis: Acetaldehyd + cda => R_Salsolinol
39. NADIN: (nothing) => NAD+
40. NADHOUT: NADH => (nothing)
41. O2IN: (nothing) => O2
42. THPOUT: THP => (nothing)
43. DOPETOUT: DOPET => (nothing)
44. AcetaldehydIN: (nothing) => Acetaldehyd
45. DOPALlikeROS: DOPAL => ROS
46. H2OIN: (nothing) => H2O
47. R4: E2_Ubl + E2_E3_Substrate_Ubl => E2 + E3_Substrate_Ubl_Ubl_Ubl
48. degradationProteasome: Complex_Proteasome => Proteasome + DUB + degraded + Ubl
49. LBProduction: SNCAAggregate => LBAggregates
50. degradedOUT: degraded => (nothing)
51. R2: E2 + E1_Ubl => E1 + E2_Ubl
52. R5: E3_Substrate_Ubl_Ubl_Ubl => E3Parkin + Substrate_Ubl_Ubl_Ubl
53. degradationLysosom: damagedProtein => degraded
54. RProteasomalDegradationStart: E3Parkin + E2_Ubl + damagedProtein + ROS_DJ1 => E2_E3_Substrate_Ubl
55. R1: E1 + Ubl => E1_Ubl
56. R6: DUB + Proteasome + Substrate_Ubl_Ubl_Ubl => Complex_Proteasome
57. SNCADopamineAggregation: cda + SNCA => SNCAAggregate
58. newViableMitochondria: mtDNA + BiogenesisMitochondria => PoolOfViableMitochondria
59. newDefectMitochondria: mtDNADefect + BiogenesisMitochondria => PoolOfDefectMitochondria
60. MitochondriaDamageROS: PoolOfViableMitochondria + ROS => PoolOfDefectMitochondria
61. MitochondriaRepairp38: PoolOfDefectMitochondria + p38 + HtrA2P => PoolOfViableMitochondria
62. mitophagy: PoolOfDefectMitochondria + ParkinP + VDAC1 + Mfn2 => degraded
63. initApoptosis: PoolOfDefectMitochondria => cytC_IMS
64. cytC_transport_inhibitionTRAP1_1: TRAP1P + cytC_Cyto => Complex_TRAP1P_cytC
65. cytC_transport: cytC_IMS => cytC_Cyto
66. apoptosisMito: cytC_Cyto => apoptoseFactors
67. cytC_transport_inhibitionParkin1: cytC_Cyto + ParkinP => Complex_ParkinP_cytC
68. p38IN: (nothing) => p38
69. mtDNAIN: (nothing) => mtDNA
70. VDAC1IN: (nothing) => VDAC1
71. ParkinIN: ATP => E3Parkin
72. R_Parkin_HtrA2_1: HtrA2 + PINK1 => Complex_Parkin_HtrA2
73. R_Parkin_HtrA2_2: Complex_Parkin_HtrA2 => HtrA2P + PINK1
74. HtrA2IN: (nothing) => HtrA2
75. R_Parkin_TRAP1_1: TRAP1 + PINK1 => Complex_Parkin_TRAP1
76. R_Parkin_TRAP1_2: Complex_Parkin_TRAP1 => TRAP1P + PINK1
77. TRAP1IN: (nothing) => TRAP1
78. PINK1IN: (nothing) => PINK1
79. R_Parkin_PINK1_1: PINK1 + E3Parkin => Complex_Parkin_PINK1
80. R_Parkin_PINK1_2: Complex_Parkin_PINK1 => PINK1 + ParkinP
81. ProteinDamageROS: Protein + ROS => damagedProtein
82. proteinmisfolding_inhibition1: damagedProtein + TRAP1P => Complex_damagedProtein_TRAP1P
83. HtrA2PRepair1: damagedProtein + HtrA2P => Complex_damagedProteinHtrA2
84. HtrA2PRepair2: Complex_damagedProteinHtrA2 => HtrA2P + Protein
85. MitochondriaDamageProteins: damagedProtein + PoolOfViableMitochondria => PoolOfDefectMitochondria
86. toxification1: MPTP + MAO => ComplexMPP+
87. MPTPIN: (nothing) => MPTP
88. MitochondiraDamageMPP: cMPP+ + SNCA + PoolOfViableMitochondria => PoolOfDefectMitochondria
89. toxification2: ComplexMPP+ => eMPP+ + MAO
90. MitochondriaDamageSNCAAggregates: PoolOfViableMitochondria + SNCAAggregate => PoolOfDefectMitochondria
91. ROSprotectionDJ1: ROS + DJ1 => ROS_DJ1
92. SNCAROSAggregation: ROS + SNCA => SNCAAggregate
93. ProteinIN: (nothing) => Protein
94. NADOUT: NAD+ => (nothing)
95. NADHIN: (nothing) => NADH
96. proteinmisfolding_inhibition2: Complex_damagedProtein_TRAP1P => TRAP1P + Protein
97. cytC_transport_inhibitionTRAP1_2: Complex_TRAP1P_cytC => cytC_IMS + TRAP1P
98. cytC_transport_inhibitionParkin2: Complex_ParkinP_cytC => cytC_IMS + ParkinP
99. SalsolinollikeROS: R_Salsolinol => ROS
100. O2OUT: O2 => (nothing)
101. H2OOUT: H2O => (nothing)
102. Fe2OUT: Fe2+ => (nothing)
103. Fe3IN: (nothing) => Fe3+
104. mtDNADamageROS: ROS + mtDNA => mtDNADefect
105. R_eMPP_DAT_2: Complex_eMPP_DAT => DAT + cMPP+
106. R_eMPP_DAT_1: eMPP+ + DAT => Complex_eMPP_DAT
107. ProteinOUT: Protein => (nothing)
108. Mfn2IN: (nothing) => Mfn2
109. startBiogenesis: ParkinP + ATP => BiogenesisMitochondria
110. apoptosisLB: LBAggregates => apoptoseFactors
111. startApoptosis: apoptoseFactors => (nothing)
112. ParkinOUT: E3Parkin => (nothing)
113. isdamagedProtein: SNCAAggregate => damagedProtein
114. complexI: Ubiquinone + PoolOfViableMitochondria + NADH => Ubiquinol + NAD+
115. complexIII: Ferricyt_c + Ubiquinol => Ferrocyt_c + Ubiquinone
116. complexIV: Ferrocyt_c + O2 => Ferricyt_c + PoolOfViableMitochondria + Protongradient + H2O
117. complexII: Succinate + Ubiquinone => Fumarate + Ubiquinol
118. energyCons: ATP => ADP+Pi
119. ATPase: ADP+Pi + Protongradient => ATP + H2O
120. SuccOUT: Succinate => (nothing)
121. FumIN: (nothing) => Fumarate
122. ADPOUT: ADP+Pi => (nothing)
123. FumOUT: Fumarate => (nothing)
124. ADPIN: (nothing) => ADP+Pi
125. SuccIN: (nothing) => Succinate
126. ATPOUT: ATP => (nothing)
127. protonPool: (nothing) => Protongradient
128. DJ1IN: ATP => DJ1
129. fibrillationInhbitionDJ1_2: Complex_DJ1_SNCAAggregates => DJ1 + SNCA
130. fibrillationInhbitionDJ1_1: DJ1 + SNCAAggregate => Complex_DJ1_SNCAAggregates
131. SNCAOUT: SNCA + ATP => (nothing)
132. SNCAIN: ATP => SNCA
133. SNCAOverexpression: SNCA => SNCAAggregate
134. ROS_complexI: NADH + Ubiquinone => NAD+ + ROS + Ubiquinol
135. ROS_complexIII: Ubiquinol + Ferricyt_c => Ubiquinone + Ferrocyt_c + ROS
136. stopApoptosis: cytC_IMS => (nothing)
137. ROSprodMito: PoolOfDefectMitochondria => ROS
138. tyrOUT: tyr => (nothing)
139. cda_TH_inhibit: cda + TH => (nothing)
140. eda_TH_inhibit: eda_inhibit + TH => (nothing)

This is Büchel2013 - Dopaminergic Nerve Cell Model (BioModels MODEL1302200000).

Organism: Homo sapiens
Annotated as: GO:0032225